Brief overview of DDR signalling
Structural basis of homologous recombination. Yueru Sun, et al. Cell Mol Life Sci. 2020;77(1):3-18. PMC6957567, Fig. 1

Brief overview of DDR signalling. Canonical double-strand break (DSB) DNA damage response signalling pathway (see text for details)

Candidate Homo sapiens genes, from OCR of the figure and alias matching: MRE11, ATM, H2AX, DNA2, BLM, TOPBP1, ATR, ATRIP, RAD51, BRCA2, PALB2, BRCA1
